Caption: The biosynthetic pathway of daidzein and genistein and the genes anticipated in naringenin chalcone conversion
Paper: Priestia megaterium Metabolism: Isolation, Identification of Naringenin Analogues and Genes Elevated Associated with Nanoparticle Intervention. Nada S. Al-Theyab, et al. Curr Issues Mol Biol. 2023 Aug;45(8). PMC10453022, F6
Pathway figure: Priestia megaterium Metabolism: Isolation, Identification of Naringenin Analogues and Genes Elevated Associated with Nanoparticle Intervention
